Reaction: CMP + O-1-Alk-1-enyl-2-acyl-sn-glycero-3-phosphoethanolamine <-> CDPethanolamine + 1-Alkenyl-2-acylglycerol (SABIO-RK)